Regulator: 2-chloro-5-(2-phenyl-5-pyridin-4-yl-1H-imidazol-4-yl)phenol
Type: chemical
Organism: Homo sapiens
Identifier: CHEBI:93773

Targets:
- 2-chloro-5-(2-phenyl-5-pyridin-4-yl-1H-imidazol-4-yl)phenol (chemical) down-regulates ARAF by chemical inhibition. PMID 12970777
- 2-chloro-5-(2-phenyl-5-pyridin-4-yl-1H-imidazol-4-yl)phenol (chemical) down-regulates RAF1 by chemical inhibition. PMID 12970777